IL-6 Amp mechanism
A Case Series of Rheumatoid Arthritis Flare Including Extra-articular Manifestations Following SARS-CoV-2 mRNA Vaccination: A Comprehensive Cytokine Assay. Alexander Muacevic, et al. Cureus. 2024 Apr 22;16(4). PMC11110478, F4

IL-6 stimulates an intracellular signaling pathway: STAT-3 (A), whereas TNF-α, IL-17, IL-1, TLR ligands, and growth factors stimulate another intracellular signaling pathway: NF-κB (B). In nonimmunocompetent cells, when STAT-3 and NF-κB are stimulated at the same time, NF-κB becomes excessively activated, resulting in excessive production of IL-6 (C). Large numbers of IL-6 act via autocrine (D) and paracrine (E) signaling, promoting much more IL-6 production following STAT-3 activation. We defined these positive feedback mechanisms that mediate IL-6 as “IL-6 Amp” in a narrow sense. Nonimmunocompetent cells activated by IL-6 Amp produce various types of chemokines (F). These chemokines stimulate immunocompetent cells such as macrophages, T cells, and B cells (G). Various types of chemokines produced by these immunocompetent cells stimulate STAT-3 and NF-κB in nonimmunocompetent cells again (H), which consequently produce much more IL-6 and chemokines. We defined this mechanism as “IL-6 Amp” in a broad sense. Thus, IL-6 Amp can occur when adequate amounts of both IL-6 to activate STAT-3 and TNF-α and IL-1 or IL-17 to activate NF-κB are present. Throughout the course of IL-6 Amp, tremendous numbers of cytokines and chemokines are produced, which we call “cytokine storm syndrome” (I).TNF: tumor necrosis factor; STAT-3: signal transducer and activator of transcription 3; TLR: toll-like-receptors; MDSC: myeloid-derived suppressor cell; DC: dendritic cell; TCL: tumor cell lysate

Automatic matches of the figure's words to Homo sapiens gene names (unchecked): TLR1, TLR2, TLR3, TLR4, TLR5, TLR6, TLR7, TLR8, TLR9, TLR10, TNF, ANGPT1, ANGPT2, ANGPT4, AREG, BDNF, CSF1, EFNA1, EFNA2, EFNA3, EFNA4, EFNA5, EGF, EREG, FGF1, FGF10, FGF16, FGF17, FGF18, FGF19, FGF2, FGF20, FGF21, FGF22, FGF23, FGF3, FGF4, FGF5, FGF6, FGF7, FGF8, FGF9, FLT3LG, HGF, IGF1, IGF2, INS, KITLG, NGF, NTF3, NTF4, PDGFA, PDGFB, PDGFC, PDGFD, PGF, TGFA, VEGFA, VEGFB, VEGFC, VEGFD, IL1B, LINC00689, IL17A, NFKB1, IL6, APRT, MFAP1, CXCL10, CXCL11, CXCL12, CXCL13, CXCL14, CXCL9, PF4, CXCL1, CXCL2, CXCL3, CXCL5, CXCL6, CXCL8, PPBP, STAT3, NELFCD
